Category: GLAUCOMA 3, PRIMARY INFANTILE, B
Organism: Homo sapiens
Source: DisGeNet, disease

Members (3):
CYP1B1, LTBP2, TEK